MNXR130099: acetyl-CoA C-acetyltransferase

Reaction: acetyl-CoA (MNXM1104266) + Acetyl-S-pantetheine (MNXM166869) = Acetoacetyl-S-pantetheine (MNXM164498) + CoA (MNXM727276)
Not balanced or not checked.
EC numbers: 2.3.1.9 (acetyl-CoA C-acetyltransferase)

The same reaction in each source database:
- SABIO-RK 10847: Coenzyme A + Acetoacetyl-S-pantetheine = Acetyl-CoA + Acetyl-S-pantetheine
